Pathway figure: Schematic representation of the coagulation system and sites of action of new oral anticoagulants
Paper: Clinical review: Clinical management of new oral anticoagulants: a structured review with emphasis on the reversal of bleeding complications. Alejandro Lazo-Langner, et al. Crit Care. 2013;17(3):230-230. PMC3707037, F1

Caption: Schematic representation of the coagulation system and sites of action of new oral anticoagulants. The coagulation response is triggered by tissue damage and exposure of components of the extracellular matrix, including collagen and tissue factor, which will activate factor VII and form a complex that triggers the activation of factors × and IX. This initiation phase will be rapidly inactivated by the tissue factor pathway inhibitor. The generation of small amounts of thrombin from prothrombin by the initial activation of factor × will in turn activate factor XI and the non-enzymatic factors VIII and V, resulting in a rapid amplification of the coagulation response with the subsequent generation of large quantities of thrombin and the subsequent conversion of fibrinogen to fibrin. The steps of the coagulation system that are affected by the new anticoagulant drugs are shown in boxes. Roman numerals indicate coagulation factors; a subindex 'a' indicates an activated coagulation factor. TF, tissue factor.
